MNXR103518: Thymidine Kinase

Reaction: H(+) (MNXM1) + dUMP (MNXM234) + dGDP (MNXM436) = dGTP (MNXM344) + 2'-deoxyuridine (MNXM492)
Mass and charge balanced.
Compounds:
- H(+) (MNXM1; mnx:PROTON), H, charge 1, SMILES [H+]
- dUMP (MNXM234; chebi:246422), C9H11N2O8P, charge -2, SMILES O=C1C=CN([C@H]2C[C@H](O)[C@@H](COP(=O)([O-])[O-])O2)C(=O)N1
- dGDP (MNXM436; chebi:58595), C10H12N5O10P2, charge -3, SMILES NC1=NC2=C(N=CN2[C@H]2C[C@H](O)[C@@H](COP(=O)([O-])OP(=O)([O-])[O-])O2)C(=O)N1
- dGTP (MNXM344; chebi:61429), C10H12N5O13P3, charge -4, SMILES NC1=NC2=C(N=CN2[C@H]2C[C@H](O)[C@@H](COP(=O)([O-])OP(=O)([O-])OP(=O)([O-])[O-])O2)C(=O)N1
- 2'-deoxyuridine (MNXM492; chebi:16450), C9H12N2O5, charge 0, SMILES O=C1C=CN([C@H]2C[C@H](O)[C@@H](CO)O2)C(=O)N1

The same reaction in each source database:
- BiGG RE1530C (Thymidine Kinase): DGDP C10H12N5O10P2 + DUMP C9H11N2O8P + H+ = DGTP C10H12N5O13P3 + Deoxyuridine
- BiGG RE1530M (Thymidine Kinase): H+ + DGDP C10H12N5O10P2 + DUMP C9H11N2O8P = DGTP C10H12N5O13P3 + Deoxyuridine
- VMH RE1530C: dGTP + Deoxyuridine => h + dGDP + dUMP
- VMH RE1530M: dGTP + Deoxyuridine => h + dGDP + dUMP
